Regulon: FnrN regulon
Organism: Paracoccus denitrificans PD1222
Source: RegPrecise 3
Regulator type: Transcription factor
Regulation mode: activator (repressor)
Size: 14 genes in 8 operons
Method: comparative genomics reconstruction; positions are relative to the first gene's start codon
Biological process: Oxidative stress response; Nitrogen fixation
Effector: Oxygen
Regulator family: CRP
Regulator locus tag: Pden_1850
Regulog: FnrN - Rhodobacterales

Regulated operons:
Operon uspA
  Site: ACTTTGATCTGCGTCAATCT at -146 (score 5.3)
  uspA (Pden_1849): Predicted universal stress protein UspA
Operon fnrN
  Site: ACCTTGACCCAAATCAAATG at -131 (score 5.3)
  fnrN (Pden_1850): Nitrogen fixation and oxygen response transcriptional regulator FnrN, Crp family
Operon hemA
  Site: GGCTTGATGCGTATCAAGGT at -40 (score 5.4)
  hemA (Pden_1822): 5-aminolevulinate synthase (EC 2.3.1.37)
Operon ccoG-ccoH-ccoI-ccoS
  Site: CGCTTGACGCAGATCAATGC at -70 (score 5.3)
  ccoG (Pden_1844): Type cbb3 cytochrome oxidase biogenesis protein CcoG, involved in Cu oxidation
  ccoH (Pden_1843): Type cbb3 cytochrome oxidase biogenesis protein CcoH
  ccoI (Pden_1842): Type cbb3 cytochrome oxidase biogenesis protein CcoI; Copper-translocating P-type ATPase (EC 3.6.3.4)
  ccoS (Pden_1841): Type cbb3 cytochrome oxidase biogenesis protein CcoS, involved in heme b insertion
Operon ccoN-ccoO-ccoQ-ccoP
  Site: AGATTGACGCAGATCAAAGT at -124 (score 5.3)
  ccoN (Pden_1848): Cytochrome c oxidase subunit CcoN (EC 1.9.3.1)
  ccoO (Pden_1847): Cytochrome c oxidase subunit CcoO (EC 1.9.3.1)
  ccoQ (Pden_1846): Cytochrome c oxidase subunit CcoQ (EC 1.9.3.1)
  ccoP (Pden_1845): Cytochrome c oxidase subunit CcoP (EC 1.9.3.1)
Operon ccpR
  Site: CATCTGACCCAGATCAAAGC at -141 (score 5.1)
  ccpR (Pden_0893): Cytochrome c551 peroxidase (EC 1.11.1.5)
Operon ompW
  Site: ATCTTGATCCAGATCAACGT at -51 (score 5.5)
  ompW (Pden_3636): Outer membrane protein W precursor
Operon hemN
  Site: CATTTGATTTGGGTCAAGGT at -51 (score 5.3)
  hemN (Pden_1851): Coproporphyrinogen III oxidase, oxygen-independent (EC 1.3.99.22)
